microRNA: hsa-miR-6783-3p
Species: Homo sapiens
Database: miRTarBase
Content: experimentally tested microRNA to target interactions; genes are those of the organism named

Weak evidence from HITS-CLIP, PMID 19536157 (18):
CBX5, CDT1, DSTYK, KCNC3, KCNK1, KHNYN, MPPED1, MSH3, MT1A, MTRF1L, PHKG2, PLXNA2, POLR2E, PRKCH, QSOX1, RNPEPL1, SPRED3, TRUB2

Weak evidence from HITS-CLIP, PMID 23313552 (17):
- TGFBR1 (transforming growth factor beta receptor 1)
- MOG (myelin oligodendrocyte glycoprotein)
- CNDP1 (carnosine dipeptidase 1)
- MTO1 (mitochondrial tRNA translation optimization 1)
- C20orf144 (chromosome 20 open reading frame 144)
- ACACA (acetyl-CoA carboxylase alpha)
- FAM151B (family with sequence similarity 151 member B)
- SPTBN2 (spectrin beta, non-erythrocytic 2)
- FITM2 (fat storage inducing transmembrane protein 2)
- NCKAP1 (NCK associated protein 1)
- ANGPTL3 (angiopoietin like 3)
- ZBTB8B (zinc finger and BTB domain containing 8B)
- SAR1A (secretion associated Ras related GTPase 1A)
- JARID2 (jumonji and AT-rich interaction domain containing 2)
- PSMB9 (proteasome 20S subunit beta 9)
- CFAP107 (cilia and flagella associated protein 107)
- PARD3 (par-3 family cell polarity regulator)

Weak evidence from HITS-CLIP, PMID 23824327 (102):
- VSIG1 (V-set and immunoglobulin domain containing 1)
- GDE1 (glycerophosphodiester phosphodiesterase 1)
- LYRM7 (LYR motif containing 7)
- E2F2 (E2F transcription factor 2)
- METTL14 (methyltransferase 14, N6-adenosine-methyltransferase non-catalytic subunit)
- ZNF488 (zinc finger protein 488)
- SNRPD1 (small nuclear ribonucleoprotein D1 polypeptide)
- ASB8 (ankyrin repeat and SOCS box containing 8)
- ZNF486 (zinc finger protein 486)
- GSR (glutathione-disulfide reductase)
- FAM227A (family with sequence similarity 227 member A)
- NAV1 (neuron navigator 1)
- FANCA (FA complementation group A)
- ANO7 (anoctamin 7)
- DHTKD1 (dehydrogenase E1 and transketolase domain containing 1)
- LACTB (lactamase beta)
- AGO3 (argonaute RISC catalytic component 3)
- HES2 (hes family bHLH transcription factor 2)
- CABP4 (calcium binding protein 4)
- SSR1 (signal sequence receptor subunit 1)
- AS3MT (arsenite methyltransferase)
- TMEM181 (transmembrane protein 181)
- GJD3 (gap junction protein delta 3)
- ZBTB16 (zinc finger and BTB domain containing 16)
- ABHD2 (abhydrolase domain containing 2, acylglycerol lipase)
- LETM2 (leucine zipper and EF-hand containing transmembrane protein 2)
- HPSE (heparanase)
- FKBP5 (FKBP prolyl isomerase 5)
- POC1A (POC1 centriolar protein A)
- PNPLA3 (patatin like domain 3, 1-acylglycerol-3-phosphate O-acyltransferase)
- SMIM15 (small integral membrane protein 15)
- SENP8 (SUMO peptidase family member, NEDD8 specific)
- TUBD1 (tubulin delta 1)
- ZNF347 (zinc finger protein 347)
- OGFOD1 (2-oxoglutarate and iron dependent oxygenase domain containing 1)
- CBS (cystathionine beta-synthase)
- BMPR1A (bone morphogenetic protein receptor type 1A)
- MED28 (mediator complex subunit 28)
- PURB (purine rich element binding protein B)
- ZNF333 (zinc finger protein 333)
- PSME3IP1 (proteasome activator subunit 3 interacting protein 1)
- UFM1 (ubiquitin fold modifier 1)
- SCRG1 (stimulator of chondrogenesis 1)
- ARL10 (ARF like GTPase 10)
- ADK (adenosine kinase)
- STRN (striatin)
- PRPSAP1 (phosphoribosyl pyrophosphate synthetase associated protein 1)
- GGPS1 (geranylgeranyl diphosphate synthase 1)
- NEK9 (NIMA related kinase 9)
- BDP1 (BDP1 general transcription factor IIIB subunit)
- TRIM65 (tripartite motif containing 65)
- RBL1 (RB transcriptional corepressor like 1)
- PGK1 (phosphoglycerate kinase 1)
- HOXB5 (homeobox B5)
- ALG1 (ALG1 chitobiosyldiphosphodolichol beta-mannosyltransferase)
- SASH1 (SAM and SH3 domain containing 1)
- SYK (spleen associated tyrosine kinase)
- ZNF626 (zinc finger protein 626)
- IGSF6 (immunoglobulin superfamily member 6)
- VTA1 (vesicle trafficking 1)
- LILRA2 (leukocyte immunoglobulin like receptor A2)
- PRKAR2A (protein kinase cAMP-dependent type II regulatory subunit alpha)
- SHROOM4 (shroom family member 4)
- RNF170 (ring finger protein 170)
- RIOK3 (RIO kinase 3)
- PANK3 (pantothenate kinase 3)
- SVOP (SV2 related protein)
- EMC3 (ER membrane protein complex subunit 3)
- C17orf75 (chromosome 17 open reading frame 75)
- CSNK1E (casein kinase 1 epsilon)
- PI4K2B (phosphatidylinositol 4-kinase type 2 beta)
- SLC4A4 (solute carrier family 4 member 4)
- TIMM8A (translocase of inner mitochondrial membrane 8A)
- STX1B (syntaxin 1B)
- LRRTM2 (leucine rich repeat transmembrane neuronal 2)
- SLC10A6 (solute carrier family 10 member 6)
- FAM229B (family with sequence similarity 229 member B)
- C6orf132 (chromosome 6 open reading frame 132)
- KPNA5 (karyopherin subunit alpha 5)
- PHAX (phosphorylated adaptor for RNA export)
- SMAGP (small cell adhesion glycoprotein)
- XRCC2 (X-ray repair cross complementing 2)
- APTX (aprataxin)
- UGGT1 (UDP-glucose glycoprotein glucosyltransferase 1)
- PAG1 (phosphoprotein membrane anchor with glycosphingolipid microdomains 1)
- OXA1L (OXA1L mitochondrial inner membrane insertase)
- MSANTD3 (Myb/SANT DNA binding domain containing 3)
- MRPS16 (mitochondrial ribosomal protein S16)
- IKZF3 (IKAROS family zinc finger 3)
- ZSCAN2 (zinc finger and SCAN domain containing 2)
- USP49 (ubiquitin specific peptidase 49)
- KDM2B (lysine demethylase 2B)
- NPR1 (natriuretic peptide receptor 1)
- DIS3L (DIS3 like exosome 3'-5' exoribonuclease)
- CAVIN4 (caveolae associated protein 4)
- ZNF785 (zinc finger protein 785)
- SSBP2 (single stranded DNA binding protein 2)
- QTMAN (queuosine-tRNA mannosyltransferase)
- AHCY (adenosylhomocysteinase)
- ALDH5A1 (aldehyde dehydrogenase 5 family member A1)
- OCIAD2 (OCIA domain containing 2)
- FBXO31 (F-box protein 31)

Weak evidence from HITS-CLIP, PMID 27418678 (3):
- CCDC69 (coiled-coil domain containing 69)
- HAUS3 (HAUS augmin like complex subunit 3)
- TSPAN14 (tetraspanin 14)

Weak evidence from HITS-CLIP, PMID 28735896 (1):
- SLX4 (SLX4 structure-specific endonuclease subunit)

Weak evidence from PAR-CLIP, HITS-CLIP, PMID 21572407 (1):
- F2 (coagulation factor II, thrombin)

Weak evidence from PAR-CLIP, PMID 20371350 (7):
- AGO2 (argonaute RISC catalytic component 2)
- CDCP1 (CUB domain containing protein 1)
- TMPPE (transmembrane protein with metallophosphoesterase domain)
- CCNT1 (cyclin T1)
- DESI1 (desumoylating isopeptidase 1)
- CERS1 (ceramide synthase 1)
- LARP1 (La ribonucleoprotein 1, translational regulator)

Weak evidence from PAR-CLIP, PMID 21572407 (11):
PLIN5, G3BP1, RGS17, DNAJC28, CNKSR3, SRSF9, BAG1, TNRC18P2, SAMD5, COX6B1, ZBTB24

Weak evidence from PAR-CLIP, PMID 22012620 (6):
- DNAAF3 (dynein axonemal assembly factor 3)
- DNAJC10 (DnaJ heat shock protein family (Hsp40) member C10)
- NOM1 (nucleolar protein with MIF4G domain 1)
- S100A2 (S100 calcium binding protein A2)
- SOD2 (superoxide dismutase 2)
- TFAM (transcription factor A, mitochondrial)

Weak evidence from PAR-CLIP, PMID 22100165 (3):
- CLPX (caseinolytic mitochondrial matrix peptidase chaperone subunit X)
- HIP1 (huntingtin interacting protein 1)
- PLCXD2 (phosphatidylinositol specific phospholipase C X domain containing 2)

Weak evidence from PAR-CLIP, PMID 23446348 (7):
ZNF704, PIK3R1, ZNF207, WBP2, RRAGD, FEM1B, NUP50

Weak evidence from PAR-CLIP, PMID 23592263 (15):
AMOTL2, ATXN7L3, BTF3L4, CALR, CHD4, CTNS, EEPD1, KHSRP, LRRC58, PRX, RAB15, SCARF2, SLC16A1, TRIM44, TRIP10

Weak evidence from PAR-CLIP, PMID 26701625 (20):
- AMBRA1 (autophagy and beclin 1 regulator 1)
- ANP32B (acidic nuclear phosphoprotein 32 family member B)
- ARHGDIA (Rho GDP dissociation inhibitor alpha)
- DAZAP1 (DAZ associated protein 1)
- DNMT1 (DNA methyltransferase 1)
- FBRS (fibrosin)
- FBXW8 (F-box and WD repeat domain containing 8)
- GEM (GTP binding protein overexpressed in skeletal muscle)
- GPAT4 (glycerol-3-phosphate acyltransferase 4)
- GPR107 (G protein-coupled receptor 107)
- KLC2 (kinesin light chain 2)
- LMNB2 (lamin B2)
- NFIC (nuclear factor I C)
- PGAM1 (phosphoglycerate mutase 1)
- SCAMP4 (secretory carrier membrane protein 4)
- SLC43A2 (solute carrier family 43 member 2)
- SLIT3 (slit guidance ligand 3)
- SUSD6 (sushi domain containing 6)
- TOR2A (torsin family 2 member A)
- ZNF175 (zinc finger protein 175)

Weak evidence from PAR-CLIP, PMID 27292025 (12):
AGTPBP1 AOPEP CLDN16 FYTTD1 HMGN2 KDSR PIAS2 PSENEN RABGAP1L SERPINA1 TPRG1L VOPP1
